Pathway figure: Smo‐driven canonical Hh signaling pathway and targeted inhibitors
Paper: Hepatocellular carcinoma: signaling pathways, targeted therapy, and immunotherapy. Xiaoting Luo, et al. MedComm (2020). 2024 Feb;5(2). PMC10838672, F6
Possible Homo sapiens genes, matched automatically to the figure's text: SMO, PTCH1, KIF7, SUFU, GLI3, GLI2

Caption: Schematic diagram of Smo‐driven canonical Hh signaling pathway and targeted inhibitors. Hh signaling is controlled by the Ptch and Smo. In the absence of Hh and Ptch, activation of Smo leads to the activation of Hh target genes. Dhh, Desert Hedgehog; Gli, glioma related oncogene homology transcription factors; Hh, hedgehog; HhN, amino‐terminal “Hedge” domain; Ihh, Indian Hedgehog; Kif7, kinesin family member protein 7; Ptch, Patched; Smo, Smoothened; Shh, Sonic Hedgehog; SuFu, suppressor of fused homolog
